Adenosylcobalamin biosynthesis in Xylella fastidiosa (strain M23)

Class: Cofactor biosynthesis

Sub-pathway: precorrin-2 from uroporphyrinogen III
Step 1 of 1: Siroheme synthase, gene cysG (XfasM23_1941), UniProt B2I985, EC 2.1.1.107, 1.3.1.76, 4.99.1.4
  uroporphyrinogen III + 2 S-adenosyl-L-methionine = precorrin-2 + 2 S-adenosyl-L-homocysteine + H(+) [RHEA:32459]
  precorrin-2 + NAD(+) = sirohydrochlorin + NADH + 2 H(+) [RHEA:15613]
  siroheme + 2 H(+) = sirohydrochlorin + Fe(2+) [RHEA:24360]
  Function: Multifunctional enzyme that catalyzes the SAM-dependent methylations of uroporphyrinogen III at position C-2 and C-7 to form precorrin-2 via precorrin-1. Then it catalyzes the NAD-dependent ring dehydrogenation of precorrin-2 to yield sirohydrochlorin. Finally, it catalyzes the ferrochelation of sirohydrochlorin to yield siroheme.
  Evidence for the pathway: by sequence model

Sub-pathway: sirohydrochlorin from precorrin-2
Step 1 of 1: Siroheme synthase, gene cysG (XfasM23_1941), UniProt B2I985, EC 2.1.1.107, 1.3.1.76, 4.99.1.4
  uroporphyrinogen III + 2 S-adenosyl-L-methionine = precorrin-2 + 2 S-adenosyl-L-homocysteine + H(+) [RHEA:32459]
  precorrin-2 + NAD(+) = sirohydrochlorin + NADH + 2 H(+) [RHEA:15613]
  siroheme + 2 H(+) = sirohydrochlorin + Fe(2+) [RHEA:24360]
  Evidence for the pathway: by sequence model
